Elongation factor Tu 1 (tufA, b3339, UniProt P0CE47)

Organism: Escherichia coli K-12 MG1655
EC: 3.6.5.3
General function: response to antibiotic
Specific function: This protein promotes the GTP-dependent binding of aminoacyl-tRNA to the A-site of ribosomes during protein biosynthesis.May play an important regulatory role in cell growth and in the bacterial response to nutrient deprivation.

Gene Ontology
Function: cytoplasm; GTP binding; GTPase activity; plasma membrane; response to antibiotic; translation elongation factor activity